Regulator: SERTAD1 (SERTA domain containing 1)
Species: Homo sapiens
Database: CollecTRI2
Regulator class: transcription cofactor
Content: signed links from curated resources and from text mining of abstracts (ExTRI2); counts in brackets are statements of an increase or a decrease

Activated targets (18):
- BCL2L11 (BCL2 like 11): ExTRI2 (2 up, 0 down); PMID 35014620
- IGF1R (insulin like growth factor 1 receptor): ExTRI2 (2 up, 0 down); PMID 35710446
- ILK (integrin linked kinase): ExTRI2; PMID 24789658
- CTSB (cathepsin B): ExTRI2; PMID 35625886
- LAMP2 (lysosome associated membrane protein 2): ExTRI2; PMID 35625886
- TFDP1 (transcription factor Dp-1): ExTRI2; PMID 18940248
- RB1 (RB transcriptional corepressor 1): ExTRI2 (2 up, 0 down); PMID 35014620
- SET (SET nuclear proto-oncogene): TRRUST; PMID 20570897
- CTSD (cathepsin D): ExTRI2; PMID 35625886
- SMAD1 (SMAD family member 1): ExTRI2; PMID 24211589
- CDK4 (cyclin dependent kinase 4): ExTRI2; PMID 16721052, 10580009, 15065884
- LAMP1 (lysosome associated membrane protein 1): ExTRI2; PMID 35625886
- NEDD4 (NEDD4 E3 ubiquitin protein ligase): ExTRI2; PMID 23970032
- CDKN1A (cyclin dependent kinase inhibitor 1A): ExTRI2; PMID 25578559
- INSR (insulin receptor): ExTRI2; PMID 35710446
- AKT1 (AKT serine/threonine kinase 1): ExTRI2 (2 up, 0 down); PMID 24789658
- MYBL2 (MYB proto-oncogene like 2): ExTRI2 (2 up, 0 down); PMID 35014620
- E2F1 (E2F transcription factor 1): ExTRI2 (2 up, 0 down); PMID 18940248, 20090907

Repressed targets (4):
- ERBB2 (erb-b2 receptor tyrosine kinase 2): ExTRI2; PMID 24789658
- MAP3K5 (mitogen-activated protein kinase kinase kinase 5): ExTRI2 (1 up, 2 down); PMID 21725208
- PTEN (phosphatase and tensin homolog): ExTRI2; PMID 23970032
- XIAP (X-linked inhibitor of apoptosis): ExTRI2 (2 up, 2 down); PMID 19176394, 25691055, 26334958, 27035851

Targets with no sign in the literature, given a positive sign by the database's default rules (2):
- BRCA1 (BRCA1 DNA repair associated): ExTRI2; PMID 29497033
- FBXW7 (F-box and WD repeat domain containing 7): ExTRI2; PMID 21664411
